Caption: Potential mechanisms of celebrex-mediated apoptosis. A. Either through direct cox-2 inhibition, or via induction of cyclins A, B and inhibition of cyclin-dependent kinase (CDK) activity, Celebrex inhibits tumor growth and induces cell cycle arrest. B. Cox-2 mediates the conversion of arachidonic acid to prostaglandin, which upregulates the expression of anti-apoptotic proteins Bcl-2, Bcl-xL, Mcl-1, survivin as well as increasing the activity of the PI3K/AKT anti-apoptotic signal transduction pathway. These events confer a growth advantage to the tumor cells. Celebrex, via cox-2 inhibition, interferes with the generation of prostaglandin resulting in down-regulation of anti-apoptotic genes and concurrent induction of pro-apoptotic Bax and Bak; facilitating the generation of a pro-apoptotic environment. C. In a cox-2-independent, apoptosome-dependent manner, Celebrex potentiates the formation of multi-protein complex apoptosome and caspase-9 processing, which in turn leads to processing and activation of executioner caspases-3, -6, -7, cleavage of death substrates and apoptosis.
Paper: Combination of celecoxib (Celebrex®) and CD19 CAR-redirected CTL immunotherapy for the treatment of B-cell non-Hodgkin’s lymphomas. Tam NM Dinh, et al. Am J Clin Exp Immunol. 2017;6(3):27-42. PMC5545683, F1
Pathway figure: Mechanisms of celebrex-mediated apoptosis
